CAPN2: pathway-derived functional interactions
Reactome functional interaction network. Organism: Homo sapiens.

CAPN2 acts on [catalysis] HTT, TLN1, VCL.
CAPN2 is acted on by [activation, same complex, shared input] MAPK1.
CAPN2 is acted on by [activation] MAPK3.
CAPN2 is acted on by [expression control] FOS, RAD21.
CAPN2 is functionally linked, without direction, to [catalysis, inhibition] CDK5R1.
CAPN2 is functionally linked, without direction, to [same complex, same reaction] CAPNS1, CAPNS2.
CAPN2 is functionally linked, without direction, to [same complex, shared input] FYN, PTK2, SRC, YES1.
CAPN2 is functionally linked, without direction, to [same reaction] CAPN1.
CAPN2 is inhibited by (-) [inhibition, same complex, same reaction, shared input] CAST.